EC 6.3.1.21: phosphoribosylglycinamide formyltransferase 2

Reaction catalysed:
- N(1)-(5-phospho-beta-D-ribosyl)glycinamide + formate + ATP = N(2)-formyl-N(1)-(5-phospho-beta-D-ribosyl)glycinamide + ADP + phosphate + H(+)
Other names: 5'-phosphoribosylglycinamide transformylase 2; GART2; GAR transformylase 2; GAR transformylase T; glycinamide ribonucleotide transformylase 2
Comments:
- Two enzymes are known to catalyze the third step in de novo purine biosynthesis.
- This enzyme requires ATP and utilizes formate, which is provided by the hydrolysis of 10-formyltetrahydrofolate by EC 3.5.1.10.
- The other enzyme, EC 2.1.2.2, utilizes 10-formyltetrahydrofolate directly.
- Formyl phosphate is formed during catalysis as an intermediate.
- The enzyme from the bacterium Escherichia coli can also catalyze the activity of EC 2.7.2.1.
Class: Ligases (EC 6.-.-.-) > Forming carbon-nitrogen bonds (EC 6.3.-.-) > Acid--ammonia (or amine) ligases (amide synthases) (EC 6.3.1.-)
Rhea reactions: N(1)-(5-phospho-beta-D-ribosyl)glycinamide + formate + ATP = N(2)-formyl-N(1)-(5-phospho-beta-D-ribosyl)glycinamide + ADP + phosphate + H(+) (RHEA:24829)
Pathways recorded on its proteins:
- Purine metabolism; IMP biosynthesis via de novo pathway; N(2)-formyl-N(1)-(5-phospho-D-ribosyl)glycinamide from N(1)-(5-phospho-D-ribosyl)glycinamide (formate route) (225)

Swiss-Prot proteins (225 in 225 organisms):
- Acinetobacter baumannii (strain ATCC 17978 / DSM 105126 / CIP 53.77 / LMG 1025 / NCDC KC755 / 5377): purT (A3M4Q9)
- Acinetobacter baylyi (strain ATCC 33305 / BD413 / ADP1): purT (Q6FAM6)
- Actinobacillus pleuropneumoniae serotype 3 (strain JL03): purT (B0BQ46)
- Actinobacillus pleuropneumoniae serotype 5b (strain L20): purT (A3N1B2)
- Actinobacillus pleuropneumoniae serotype 7 (strain AP76): purT (B3GXZ2)
- Aeromonas hydrophila subsp. hydrophila (strain ATCC 7966 / DSM 30187 / BCRC 13018 / CCUG 14551 / JCM 1027 / KCTC 2358 / NCIMB 9240 / NCTC 8049): purT (A0KK42)
- Aeromonas salmonicida (strain A449): purT (A4SMX4)
- Albidiferax ferrireducens (strain ATCC BAA-621 / DSM 15236 / T118) (Rhodoferax ferrireducens): purT (Q21SJ0)
- Alcanivorax borkumensis (strain ATCC 700651 / DSM 11573 / NCIMB 13689 / SK2): purT (Q0VRD0)
- Aliivibrio fischeri (strain ATCC 700601 / ES114) (Vibrio fischeri): purT (Q5E4R4)
- Anaeromyxobacter dehalogenans (strain 2CP-C): purT (Q2IJJ5)
- Azoarcus olearius: purT (A1K4Y1)
- Azotobacter vinelandii (strain DJ / ATCC BAA-1303): purT (C1DDZ2)
- Bacillus subtilis (strain 168): purT (P39771)
- Bacillus velezensis (strain DSM 23117 / BGSC 10A6 / LMG 26770 / FZB42) (Bacillus amyloliquefaciens subsp. plantarum): purT (A7Z0Z2)
- Bacteroides fragilis (strain ATCC 25285 / DSM 2151 / CCUG 4856 / JCM 11019 / LMG 10263 / NCTC 9343 / Onslow / VPI 2553 / EN-2): purT (Q5LD90)
- Bacteroides fragilis (strain YCH46): purT (Q64UB2)
- Bacteroides thetaiotaomicron (strain ATCC 29148 / DSM 2079 / JCM 5827 / CCUG 10774 / NCTC 10582 / VPI-5482 / E50): purT (Q8A9W1)
- Bifidobacterium adolescentis (strain ATCC 15703 / DSM 20083 / NCTC 11814 / E194a): purT (A1A0S3)
- Bifidobacterium longum (strain NCC 2705): purT (Q8G5B0)
- Bordetella avium (strain 197N): purT (Q2KUD7)
- Bordetella bronchiseptica (strain ATCC BAA-588 / NCTC 13252 / RB50) (Alcaligenes bronchisepticus): purT (Q7WEY0)
- Bordetella parapertussis (strain 12822 / ATCC BAA-587 / NCTC 13253): purT (Q7W3K5)
- Bordetella pertussis (strain Tohama I / ATCC BAA-589 / NCTC 13251): purT (Q7W006)
- Burkholderia ambifaria (strain ATCC BAA-244 / DSM 16087 / CCUG 44356 / LMG 19182 / AMMD) (Burkholderia cepacia (strain AMMD)): purT (Q0BD59)
- Burkholderia cenocepacia (strain HI2424): purT (A0K993)
- Burkholderia lata (strain ATCC 17760 / DSM 23089 / LMG 22485 / NCIMB 9086 / R18194 / 383): purT (Q39E61)
- Burkholderia mallei (strain ATCC 23344): purT (Q62IF4)
- Burkholderia mallei (strain NCTC 10229): purT (A2S4F3)
- Burkholderia mallei (strain NCTC 10247): purT (A3MI07)
- Burkholderia mallei (strain SAVP1): purT (A1V2C2)
- Burkholderia orbicola (strain AU 1054): purT (Q1BUU4)
- Burkholderia pseudomallei (strain 1106a): purT (A3NT04)
- Burkholderia pseudomallei (strain 1710b): purT (Q3JUJ4)
- Burkholderia pseudomallei (strain 668): purT (A3N7B6)
- Burkholderia pseudomallei (strain K96243): purT (Q63VY4)
- Burkholderia thailandensis (strain ATCC 700388 / DSM 13276 / CCUG 48851 / CIP 106301 / E264): purT (Q2SZW6)
- Burkholderia vietnamiensis (strain G4 / LMG 22486) (Burkholderia cepacia (strain R1808)): purT (A4JGK4)
- Chlorobaculum tepidum (strain ATCC 49652 / DSM 12025 / NBRC 103806 / TLS) (Chlorobium tepidum): purT (Q8KDJ0)
- Chlorobium phaeobacteroides (strain DSM 266 / SMG 266 / 2430): purT (A1BHN0)
- Corynebacterium efficiens (strain DSM 44549 / YS-314 / AJ 12310 / JCM 11189 / NBRC 100395): purT (Q8FMB3)
- Corynebacterium glutamicum (strain ATCC 13032 / DSM 20300 / JCM 1318 / BCRC 11384 / CCUG 27702 / LMG 3730 / NBRC 12168 / NCIMB 10025 / NRRL B-2784 / 534): purT (Q8NM23)
- Corynebacterium glutamicum (strain R): purT (A4QHG1)
- Corynebacterium jeikeium (strain K411): purT (Q4JXR6)
- Cronobacter sakazakii (strain ATCC BAA-894) (Enterobacter sakazakii): purT (A7MEA0)
- Cupriavidus metallidurans (strain ATCC 43123 / DSM 2839 / NBRC 102507 / CH34) (Ralstonia metallidurans): purT (Q1LMC7)
- Cupriavidus necator (strain ATCC 17699 / DSM 428 / KCTC 22496 / NCIMB 10442 / H16 / Stanier 337) (Ralstonia eutropha): purT (Q0KAH8)
- Cupriavidus pinatubonensis (strain JMP 134 / LMG 1197) (Cupriavidus necator (strain JMP 134)): purT (Q470L8)
- Cupriavidus taiwanensis (strain DSM 17343 / BCRC 17206 / CCUG 44338 / CIP 107171 / LMG 19424 / R1) (Ralstonia taiwanensis (strain LMG 19424)): purT (B3R259)
- Dechloromonas aromatica (strain RCB): purT (Q47A50)
- Delftia acidovorans (strain DSM 14801 / SPH-1): purT (A9BNI6)
- Edwardsiella ictaluri (strain 93-146): purT (C5BGW0)
- Erwinia tasmaniensis (strain DSM 17950 / CFBP 7177 / CIP 109463 / NCPPB 4357 / Et1/99): purT (B2VJA4)
- Erythrobacter litoralis (strain HTCC2594): purT (Q2N8K3)
- Escherichia coli (strain K12 / DH10B): purT (B1XHB7)
- Escherichia coli (strain K12 / MC4100 / BW2952): purT (C4ZZK6)
- Escherichia coli (strain K12): purT (P33221)
- Escherichia coli (strain UTI89 / UPEC): purT (Q1RAT6)
- Escherichia coli O157:H7: purT (Q8XCJ9)
- Escherichia coli O1:K1 / APEC: purT (A1AC10)
- Escherichia coli O6:K15:H31 (strain 536 / UPEC): purT (Q0TGY3)
- Flavobacterium psychrophilum (strain ATCC 49511 / DSM 21280 / CIP 103535 / JIP02/86): purT (A6GWP9)
- Francisella tularensis subsp. holarctica (strain FTNF002-00 / FTA): purT (A7N9C6)
- Francisella tularensis subsp. holarctica (strain LVS): purT (Q2A5V8)
- Francisella tularensis subsp. holarctica (strain OSU18): purT (Q0BP50)
- Francisella tularensis subsp. novicida (strain ATCC 15482 / CCUG 33449 / U112): purT (A0Q8N2)
- Francisella tularensis subsp. tularensis (strain FSC 198): purT (Q14FN7)
- Francisella tularensis subsp. tularensis (strain SCHU S4 / Schu 4): purT (Q5NE84)
- Francisella tularensis subsp. tularensis (strain WY96-3418): purT (A4IVS8)
- Geobacter metallireducens (strain ATCC 53774 / DSM 7210 / GS-15): purT (Q39QR8)
- Haemophilus ducreyi (strain 35000HP / ATCC 700724): purT (Q7VNI4)
- Hahella chejuensis (strain KCTC 2396): purT (Q2SJZ8)
- Haloquadratum walsbyi (strain DSM 16790 / HBSQ001): purT (Q18K60)
- Herminiimonas arsenicoxydans: purT (A4G4X3)
- Histophilus somni (strain 129Pt) (Haemophilus somnus): purT (Q0I203)
- Hydrogenovibrio crunogenus (strain DSM 25203 / XCL-2) (Thiomicrospira crunogena): purT (Q31DQ3)
- Ignicoccus hospitalis (strain KIN4/I / DSM 18386 / JCM 14125): purT (A8ACE0)
- Janthinobacterium sp. (strain Marseille) (Minibacterium massiliensis): purT (A6SZI7)
- Klebsiella variicola (strain 342) (Klebsiella pneumoniae): purT (B5XQ21)
- Leptospira borgpetersenii serovar Hardjo-bovis (strain JB197): purT (Q04P21)
- Leptospira borgpetersenii serovar Hardjo-bovis (strain L550): purT (Q056L2)
- Leptospira interrogans serogroup Icterohaemorrhagiae serovar Lai (strain 56601): purT (Q8EYF0)
- Leptospira interrogans serogroup Icterohaemorrhagiae serovar copenhageni (strain Fiocruz L1-130): purT (Q72LY0)
- Leptothrix cholodnii (strain ATCC 51168 / LMG 8142 / SP-6) (Leptothrix discophora (strain SP-6)): purT (B1Y650)
- Mannheimia haemolytica (Pasteurella haemolytica): purT (P46927)
- Mannheimia succiniciproducens (strain KCTC 0769BP / MBEL55E): purT (Q65VI3)
- Maridesulfovibrio salexigens (strain ATCC 14822 / DSM 2638 / NCIMB 8403 / VKM B-1763) (Desulfovibrio salexigens): purT (C6BV99)
- Marinobacter nauticus (strain ATCC 700491 / DSM 11845 / VT8) (Marinobacter aquaeolei): purT (A1U3I4)
- Methanocaldococcus jannaschii (strain ATCC 43067 / DSM 2661 / JAL-1 / JCM 10045 / NBRC 100440) (Methanococcus jannaschii): purT (Q58881)
- Methanocella arvoryzae (strain DSM 22066 / NBRC 105507 / MRE50): purT (Q0W4L8)
- Methanococcus aeolicus (strain ATCC BAA-1280 / DSM 17508 / OCM 812 / Nankai-3): purT (A6UUH1)
- Methanococcus maripaludis (strain C5 / ATCC BAA-1333): purT (A4G068)
- Methanococcus maripaludis (strain C7 / ATCC BAA-1331): purT (A6VIB2)
- Methanococcus maripaludis (strain DSM 14266 / JCM 13030 / NBRC 101832 / S2 / LL): purT (Q6M0Z5)
- Methanococcus vannielii (strain ATCC 35089 / DSM 1224 / JCM 13029 / OCM 148 / SB): purT (A6URA6)
- Methylobacillus flagellatus (strain ATCC 51484 / DSM 6875 / VKM B-1610 / KT): purT (Q1H1W4)
- Methylococcus capsulatus (strain ATCC 33009 / NCIMB 11132 / Bath): purT (Q606K7)
- Mycobacteroides abscessus (strain ATCC 19977 / DSM 44196 / CCUG 20993 / CIP 104536 / JCM 13569 / NCTC 13031 / TMC 1543 / L948) (Mycobacterium abscessus): purT (B1MKI7)
- Mycolicibacterium gilvum (strain PYR-GCK) (Mycobacterium gilvum (strain PYR-GCK)): purT (A4T9D5)
- Mycolicibacterium smegmatis (strain ATCC 700084 / mc(2)155) (Mycobacterium smegmatis): purT (A0R2Y2)
- Mycolicibacterium vanbaalenii (strain DSM 7251 / JCM 13017 / BCRC 16820 / KCTC 9966 / NRRL B-24157 / PYR-1) (Mycobacterium vanbaalenii): purT (A1TE53)
- Nitratidesulfovibrio vulgaris (strain ATCC 29579 / DSM 644 / CCUG 34227 / NCIMB 8303 / VKM B-1760 / Hildenborough) (Desulfovibrio vulgaris): purT (Q72E56)
- Nitratidesulfovibrio vulgaris (strain DP4) (Desulfovibrio vulgaris): purT (A1VFP6)
- Nitratidesulfovibrio vulgaris (strain DSM 19637 / Miyazaki F) (Desulfovibrio vulgaris): purT (B8DJ34)
- Nitratiruptor sp. (strain SB155-2): purT (A6Q186)
- Nostoc sp. (strain PCC 7120 / SAG 25.82 / UTEX 2576): purT (Q8YXB6)
- Oleidesulfovibrio alaskensis (strain ATCC BAA-1058 / DSM 17464 / G20) (Desulfovibrio alaskensis): purT (Q30XN3)
- Parabacteroides distasonis (strain ATCC 8503 / DSM 20701 / CIP 104284 / JCM 5825 / NCTC 11152): purT (A6LHW2)
- Paraburkholderia xenovorans (strain LB400): purT (Q142Q7)
- Paracidovorax citrulli (strain AAC00-1) (Acidovorax citrulli): purT (A1TV10)
- Parasynechococcus marenigrum (strain WH8102): purT (Q7U3B3)
- Pasteurella multocida (strain Pm70): purT (Q9CLZ5)
- Pectobacterium atrosepticum (strain SCRI 1043 / ATCC BAA-672) (Erwinia carotovora subsp. atroseptica): purT (Q6D4B6)
- Pectobacterium carotovorum subsp. carotovorum (strain PC1): purT (C6DFT2)
- Pelobacter propionicus (strain DSM 2379 / NBRC 103807 / OttBd1): purT (A1ANT6)
- Phocaeicola vulgatus (strain ATCC 8482 / DSM 1447 / JCM 5826 / CCUG 4940 / NBRC 14291 / NCTC 11154) (Bacteroides vulgatus): purT (A6L404)
- Photobacterium profundum (strain SS9): purT (Q6LRI4)
- Polaromonas naphthalenivorans (strain CJ2): purT (A1VT89)
- Polaromonas sp. (strain JS666 / ATCC BAA-500): purT (Q12FU8)
- Prochlorococcus marinus (strain AS9601): purT (A2BRG6)
- Prochlorococcus marinus (strain MIT 9301): purT (A3PD91)
- Prochlorococcus marinus (strain MIT 9303): purT (A2CE36)
- Prochlorococcus marinus (strain MIT 9312): purT (Q31AM1)
- Prochlorococcus marinus (strain MIT 9313): purT (Q7V3S4)
- Prochlorococcus marinus (strain MIT 9515): purT (A2BWY5)
- Prochlorococcus marinus (strain NATL1A): purT (A2C2S8)
- Prochlorococcus marinus (strain NATL2A): purT (Q46KI4)
- Prochlorococcus marinus (strain SARG / CCMP1375 / SS120): purT (Q7VBB3)
- Prochlorococcus marinus subsp. pastoris (strain CCMP1986 / NIES-2087 / MED4): purT (Q7V179)
- Proteus mirabilis (strain HI4320): purT (B4F1Q4)
- Pseudomonas aeruginosa (strain ATCC 15692 / DSM 22644 / CIP 104116 / JCM 14847 / LMG 12228 / 1C / PRS 101 / PAO1): purT (Q9HXP3)
- Pseudomonas aeruginosa (strain LESB58): purT (B7UYK0)
- Pseudomonas aeruginosa (strain UCBPP-PA14): purT (Q02RM4)
- Pseudomonas entomophila (strain DSM 28517 / CCUG 61470 / CECT 7985 / L48): purT (Q1I5Y3)
- Pseudomonas fluorescens (strain ATCC BAA-477 / NRRL B-23932 / Pf-5): purT (Q4KHR3)
- Pseudomonas fluorescens (strain Pf0-1): purT (Q3KHJ9)
- Pseudomonas fluorescens (strain SBW25): purT (C3K1H6)
- Pseudomonas putida (strain ATCC 47054 / DSM 6125 / CFBP 8728 / NCIMB 11950 / KT2440): purT (Q88MW1)
- Pseudomonas putida (strain GB-1): purT (B0KRH6)
- Pseudomonas putida (strain W619): purT (B1JDF0)
- Pseudomonas savastanoi pv. phaseolicola (strain 1448A / Race 6) (Pseudomonas syringae pv. phaseolicola (strain 1448A / Race 6)): purT (Q48LW5)
- Pseudomonas syringae pv. syringae (strain B728a): purT (Q4ZWZ4)
- Pseudomonas syringae pv. tomato (strain ATCC BAA-871 / DC3000): purT (Q886V7)
- Psychromonas ingrahamii (strain DSM 17664 / CCUG 51855 / 37): purT (A1SWW0)
- Pyrococcus abyssi (strain GE5 / Orsay): purT (Q9UY67)
- Pyrococcus furiosus (strain ATCC 43587 / DSM 3638 / JCM 8422 / Vc1): purT (Q8U3M7)
- Pyrococcus horikoshii (strain ATCC 700860 / DSM 12428 / JCM 9974 / NBRC 100139 / OT-3): purT (O58056)
- Rhodococcus jostii (strain RHA1): purT (Q0SEI4)
- Saccharolobus solfataricus (strain ATCC 35092 / DSM 1617 / JCM 11322 / P2) (Sulfolobus solfataricus): purT (Q981B9)
- Salmonella arizonae (strain ATCC BAA-731 / CDC346-86 / RSK2980): purT (A9MNE8)
- Salmonella choleraesuis (strain SC-B67): purT (Q57NB7)
- Salmonella dublin (strain CT_02021853): purT (B5FSQ0)
- Salmonella newport (strain SL254): purT (B4SVD3)
- Salmonella paratyphi A (strain AKU_12601): purT (B5BH72)
- Salmonella paratyphi A (strain ATCC 9150 / SARB42): purT (Q5PIA0)
- Salmonella paratyphi B (strain ATCC BAA-1250 / SPB7): purT (A9MUY8)
- Salmonella paratyphi C (strain RKS4594): purT (C0Q2G8)
- Salmonella schwarzengrund (strain CVM19633): purT (B4TYQ6)
- Salmonella typhi: purT (Q8Z5X3)
- Salmonella typhimurium (strain LT2 / SGSC1412 / ATCC 700720): purT (Q8ZNW5)
- Shewanella amazonensis (strain ATCC BAA-1098 / SB2B): purT (A1S9F3)
- Shewanella baltica (strain OS155 / ATCC BAA-1091): purT (A3D1A0)
- Shewanella baltica (strain OS185): purT (A6WK72)
- Shewanella frigidimarina (strain NCIMB 400): purT (Q07YK6)
- Shewanella oneidensis (strain ATCC 700550 / JCM 31522 / CIP 106686 / LMG 19005 / NCIMB 14063 / MR-1): purT (Q8EBB7)
- Shewanella putrefaciens (strain CN-32 / ATCC BAA-453): purT (A4Y447)
- Shewanella sp. (strain ANA-3): purT (A0L052)
- Shewanella sp. (strain MR-4): purT (Q0HFS6)
- Shewanella sp. (strain MR-7): purT (Q0HS20)
- Shewanella sp. (strain W3-18-1): purT (A1RMT4)
- Shigella boydii serotype 18 (strain CDC 3083-94 / BS512): purT (B2U494)
- Shigella boydii serotype 4 (strain Sb227): purT (Q322G6)
- Shigella dysenteriae serotype 1 (strain Sd197): purT (Q32HB3)
- Shigella flexneri: purT (Q83KS0)
- Shigella flexneri serotype 5b (strain 8401): purT (Q0T3V7)
- Shigella sonnei (strain Ss046): purT (Q3Z2K0)
- Sodalis glossinidius (strain morsitans): purT (Q2NTH8)
- Solidesulfovibrio magneticus (strain ATCC 700980 / DSM 13731 / RS-1) (Desulfovibrio magneticus): purT (C4XMB3)
- Stenotrophomonas maltophilia (strain K279a): purT (B2FTB9)
- Stenotrophomonas maltophilia (strain R551-3): purT (B4SP00)
- Stutzerimonas stutzeri (strain A1501) (Pseudomonas stutzeri): purT (A4VIT1)
- Sulfolobus acidocaldarius (strain ATCC 33909 / DSM 639 / JCM 8929 / NBRC 15157 / NCIMB 11770): purT (Q4JC46)
- Sulfurimonas denitrificans (strain ATCC 33889 / DSM 1251) (Thiomicrospira denitrificans (strain ATCC 33889 / DSM 1251)): purT (Q30UL7)
- Sulfurisphaera tokodaii (strain DSM 16993 / JCM 10545 / NBRC 100140 / 7) (Sulfolobus tokodaii): purT (Q96Y60)
- Sulfurovum sp. (strain NBC37-1): purT (A6Q6K6)
- Synechococcus elongatus (strain ATCC 33912 / PCC 7942 / FACHB-805) (Anacystis nidulans R2): purT (Q31QP9)
- Synechococcus sp. (strain ATCC 27144 / PCC 6301 / SAUG 1402/1) (Anacystis nidulans): purT (Q5N3J5)
- Synechococcus sp. (strain CC9311): purT (Q0I600)
- Synechococcus sp. (strain CC9605): purT (Q3AG69)
- Synechococcus sp. (strain CC9902): purT (Q3AUF2)
- Synechococcus sp. (strain RCC307): purT (A5GX22)
- Synechococcus sp. (strain WH7803): purT (A5GPT7)
- Synechocystis sp. (strain ATCC 27184 / PCC 6803 / Kazusa): purT (Q55336)
- Syntrophotalea carbinolica (strain DSM 2380 / NBRC 103641 / GraBd1) (Pelobacter carbinolicus): purT (Q3A5Q4)
- Thermococcus kodakarensis (strain ATCC BAA-918 / JCM 12380 / KOD1) (Pyrococcus kodakaraensis (strain KOD1)): purT (Q5JFN8)
- Thioalkalivibrio sulfidiphilus (strain HL-EbGR7): purT (B8GRA4)
- Thiobacillus denitrificans (strain ATCC 25259 / T1): purT (Q3SKP9)
- Tolumonas auensis (strain DSM 9187 / NBRC 110442 / TA 4): purT (C4LDC0)
- Trichormus variabilis (strain ATCC 29413 / PCC 7937) (Anabaena variabilis): purT (Q3M8Q4)
- Variovorax paradoxus (strain S110): purT (C5CP83)
- Vibrio campbellii (strain ATCC BAA-1116): purT (A7MVH5)
- Vibrio cholerae serotype O1 (strain ATCC 39315 / El Tor Inaba N16961): purT (Q9KSM8)
- Vibrio cholerae serotype O1 (strain M66-2): purT (C3LLS4)
- Vibrio parahaemolyticus serotype O3:K6 (strain RIMD 2210633): purT (Q87Q53)
- Vibrio vulnificus (strain CMCP6): purT (Q8DA32)
- Vibrio vulnificus (strain YJ016): purT (Q7MK47)
- Wigglesworthia glossinidia brevipalpis: purT (Q8D2R3)
- Wolinella succinogenes (strain ATCC 29543 / DSM 1740 / CCUG 13145 / JCM 31913 / LMG 7466 / NCTC 11488 / FDC 602W) (Vibrio succinogenes): purT (Q7M8I0)
- Xanthomonas campestris pv. campestris (strain 8004): purT (Q4US21)
- Xanthomonas campestris pv. campestris (strain ATCC 33913 / DSM 3586 / NCPPB 528 / LMG 568 / P 25): purT (Q8PBI2)
- Xanthomonas campestris pv. campestris (strain B100): purT (B0RY47)
- Xanthomonas citri pv. citri (strain 306): purT (Q8PN36)
- Xanthomonas euvesicatoria pv. vesicatoria (strain 85-10) (Xanthomonas campestris pv. vesicatoria): purT (Q3BW63)
- Xanthomonas oryzae pv. oryzae (strain KACC10331 / KXO85): purT (Q5GWZ8)
- Xanthomonas oryzae pv. oryzae (strain MAFF 311018): purT (Q2P047)
- Xanthomonas oryzae pv. oryzae (strain PXO99A): purT (B2SRI5)
- Yersinia enterocolitica serotype O:8 / biotype 1B (strain NCTC 13174 / 8081): purT (A1JLK9)
- Yersinia pestis: purT (Q7CHW4)
- Yersinia pestis (strain Pestoides F): purT (A4TKC7)
- Yersinia pestis bv. Antiqua (strain Angola): purT (A9R5W9)
- Yersinia pestis bv. Antiqua (strain Antiqua): purT (Q1C8V8)
- Yersinia pestis bv. Antiqua (strain Nepal516): purT (Q1CH54)
- Yersinia pseudotuberculosis serotype I (strain IP32953): purT (Q66BW5)
- Yersinia pseudotuberculosis serotype IB (strain PB1/+): purT (B2K0H3)
- Yersinia pseudotuberculosis serotype O:3 (strain YPIII): purT (B1JP38)
